Alachlor: biotransformation pathway (enviPath, EAWAG-BBD)

Alachlor is an aniline herbicide used to control annual grasses and broadleaf weeds in field corn, soybeans, and peanuts. It is a selective systemic herbicide, absorbed by germinating shoots and roots. It works by interfering with the plant`s ability to produce protein and elongate roots. When directly applied to soil, it may leach into groundwater and thereby pose a potential health hazard to humans and animals (Sette et al., 2004). Alachlor is degraded by many soil microorganisms, although no pure or mixed cultures able to extensively degrade or mineralize alachlor have been reported. Bacteria and fungi can degrade alachlor through co-metabolism. Sette et al., (2004) used six highly tolerant streptomycete strains in their studies and identified the main biodegradation products as dechlorinated indole compounds, a quinoline derivative compound and a chlorinated indole derivative. Of all the strains reported to degrade alachlor, strain LS182 did not generate the carcinogenic product 2,6-diethylaniline. Hence, LS182 strain may be the best strain to use in bioremediation of alachlor. Reactions A-C, below, all occur spontaneously, in water without microbial inocula. These abiotic reactions are predominently hydrolyses, including dehalogenation and amide hydrolysis, but include more complex reactions as well. The alachlor hydrolase reaction is enzyme-mediated, but also occurs at a slower rate abiotically (Sette et al., 2004). Alachlor can be detoxified by displacement of the chlorine group with a thiol (e.g. glutathione, coenzyme A, cysteine) to produce an alachlor-thiol conjugate. These reactions occur both abiotically and enzymatically via glutathione-S-transferase (GST). Soil microorganisms with GST activity have been shown to product alachlor-cysteine and alachlor-cysteine-glycine conjugates ([http://www.ncbi.nlm.nih.gov/pubmed/16534956|Zablotowicz et al., 1995]). Further enzymatic oxidation of these conjugates produce alachlor-ESA (ethyl sulfonic acid) ([http://www.ncbi.nlm.nih.gov/pubmed/9561822|Stamper et al., 1998]). Possible metabolites of alachlor-ESA found in soil and groundwater include alachlor-OA (oxanilic acid) ([http://www.ncbi.nlm.nih.gov/pubmed/15543734|Postle et al., 2004]) and N-(2,6-Diethylphenyl)-ESA ([http://www.ncbi.nlm.nih.gov/pubmed/12102310|Thurman et al., 2002]). Tiedje et al., (1975) studied the degradation of alachlor by the soil fungus, Chaetomium globosum, and identified four metabolites: 2-Chloro-2`,6`-diethylacetanilide, 2,6-Diethyl-N-(methoxymethyl)aniline, 2,6-Diethylaniline and 1-Chloroacetyl-2,3-dihydro-7-ethylindole.

Transformation steps:
1. Alachlor (CCC1=CC=CC(=C1N(COC)C(=O)CCl)CC) => 2-Hydroxy-2`,6`-diethyl-N-acetanilide (CCC1=CC=CC(=C1N(COC)C(=O)CO)CC); rule bt0022-2833 SMIRKS [H:5][C:1]([#6:6])([#1,#9,#17,#35,#53:4])[#9,#17,#35,#53]>>[H:5][C:1]([#6:6])([#8])[#1,#9,#17,#35,#53:4]
2. Alachlor (CCC1=CC=CC(=C1N(COC)C(=O)CCl)CC) => 2-Chloro-2`,6`-diethylacetanilide (CCC1=CC=CC(=C1NC(=O)CCl)CC); rule bt0243-4301 SMIRKS [#6,#7:6][#6:7](=[O:8])[#7;!$(N(CC)C(=O)C(O)C(C)(C)COP(O)(=O)OP(O)(=O)OCC1OC(C(O)C1OP(O)(O)=O)n1cnc2c(N)ncnc12)!$(NC(CCC(=O)NC(CS)C(=O)NCC([O-])=O)C([O-])=O):1]!@-[#6;A:2][H:3]>>[#6,#7:6][#6:7](=[O:8])[#7:1][H:3].[#6;A:2]=O
3. Alachlor (CCC1=CC=CC(=C1N(COC)C(=O)CCl)CC) => 2,6-Diethyl-N-(methoxymethyl)aniline (CCC1=CC=CC(=C1NCOC)CC); rule bt0430-4011 SMIRKS [#6:5]-[#7:1](-[#6:7])-[#6:3](-[#1,#6:6])=[O:4]>>[#8-]-[#6:3](-[#1,#6:6])=[O:4].[#6:5]-[#7:1]-[#6:7]
4. N-(2,6-Diethylphenyl)-2-hydroxyacetamide (CCC1=CC=CC(=C1NC(=O)CO)CC) => 2,6-Diethylaniline (CCC1=CC=CC(=C1N)CC); rule bt0067-4013 SMIRKS [H:5][#7:1](-[#6,#7:7])-[#6:3](-[#1,#6:6])=[O:4]>>[#8-]-[#6:3](-[#1,#6:6])=[O:4].[H:5][#7:1]-[#6,#7:7]
5. 2-Hydroxy-2`,6`-diethyl-N-acetanilide (CCC1=CC=CC(=C1N(COC)C(=O)CO)CC) => Formaldehyde (C=O); rule bt0243-4301 SMIRKS [#6,#7:6][#6:7](=[O:8])[#7;!$(N(CC)C(=O)C(O)C(C)(C)COP(O)(=O)OP(O)(=O)OCC1OC(C(O)C1OP(O)(O)=O)n1cnc2c(N)ncnc12)!$(NC(CCC(=O)NC(CS)C(=O)NCC([O-])=O)C([O-])=O):1]!@-[#6;A:2][H:3]>>[#6,#7:6][#6:7](=[O:8])[#7:1][H:3].[#6;A:2]=O
6. 2-Chloro-2`,6`-diethylacetanilide (CCC1=CC=CC(=C1NC(=O)CCl)CC) => 2,6-Diethylaniline (CCC1=CC=CC(=C1N)CC); rule bt0067-4013 SMIRKS [H:5][#7:1](-[#6,#7:7])-[#6:3](-[#1,#6:6])=[O:4]>>[#8-]-[#6:3](-[#1,#6:6])=[O:4].[H:5][#7:1]-[#6,#7:7]
7. 2-Chloro-2`,6`-diethylacetanilide (CCC1=CC=CC(=C1NC(=O)CCl)CC) => 1-Chloroacetyl-2,3-dihydro-7-ethylindole (CCC1=CC=CC2=C1N(CC2)C(=O)CCl)
8. 2,6-Diethyl-N-(methoxymethyl)aniline (CCC1=CC=CC(=C1NCOC)CC) => 7-Ethyl-3-methyl-2-methoxy-2,3-dihydroindole (CCC1=CC=CC2=C1NC(C2C)OC)
9. 2,6-Diethyl-N-(methoxymethyl)aniline (CCC1=CC=CC(=C1NCOC)CC) => N-(2,6-Diethylphenyl)-methyleneamine (CCC1=CC=CC(=C1N=C)CC)
10. 2,6-Diethyl-N-(methoxymethyl)aniline (CCC1=CC=CC(=C1NCOC)CC) => 2,6-Diethylaniline (CCC1=CC=CC(=C1N)CC); rule bt0063-3938 SMIRKS [#1,#6:6][#7;X3;!$(NC1CC1)!$([N][C]=O)!$([!#8]CNC=O):1]([#1,#6:7])[#6;A;X4:2][H:3]>>[#1,#6:6][#7;X3:1]([#1,#6:7])[H:3].[#6;A:2]=O
11. 1-Chloroacetyl-2,3-dihydro-7-ethylindole (CCC1=CC=CC2=C1N(CC2)C(=O)CCl) => Chloroacetate (C(C(=O)[O-])Cl); rule bt0430-4011 SMIRKS [#6:5]-[#7:1](-[#6:7])-[#6:3](-[#1,#6:6])=[O:4]>>[#8-]-[#6:3](-[#1,#6:6])=[O:4].[#6:5]-[#7:1]-[#6:7]
12. N-(2,6-Diethylphenyl)-methyleneamine (CCC1=CC=CC(=C1N=C)CC) => 2-Ethenyl-6-ethyl-N-methylideneaniline (C=CC1=CC=CC(=C1N=C)CC)
13. 2-Ethenyl-6-ethyl-N-methylideneaniline (C=CC1=CC=CC(=C1N=C)CC) => 7-Ethyl-N-methylindole (CCC1=CC=CC2=C1N(C)C=C2)
14. 2-Ethenyl-6-ethyl-N-methylideneaniline (C=CC1=CC=CC(=C1N=C)CC) => 8-Ethylquinoline (CCC1=CC=CC2=C1N=CC=C2)